Organism: Ruminiclostridium cellulolyticum (strain ATCC 35319 / DSM 5812 / JCM 6584 / H10) (Clostridium cellulolyticum)

Sub-pathway: L-histidine from 5-phospho-alpha-D-ribose 1-diphosphate
Step 1 of 9: ATP phosphoribosyltransferase, gene hisG (Ccel_0381), UniProt B8I5U9, EC 2.4.2.17
  1-(5-phospho-beta-D-ribosyl)-ATP + diphosphate = 5-phospho-alpha-D-ribose 1-diphosphate + ATP [RHEA:18473]
  Location: Cytoplasm
  Evidence for the pathway: by sequence model
Step 1 of 9: ATP phosphoribosyltransferase regulatory subunit, gene hisZ (Ccel_0380), UniProt B8I5U8
  Location: Cytoplasm
  Function: Required for the first step of histidine biosynthesis. May allow the feedback regulation of ATP phosphoribosyltransferase activity by histidine.
  Evidence for the pathway: by sequence model
Step 4 of 9: 1-(5-phosphoribosyl)-5-[(5-phosphoribosylamino)methylideneamino] imidazole-4-carboxamide isomerase, gene hisA (Ccel_0387), UniProt B8I5V5, EC 5.3.1.16
  1-(5-phospho-beta-D-ribosyl)-5-[(5-phospho-beta-D-ribosylamino)methylideneamino]imidazole-4-carboxamide = 5-[(5-phospho-1-deoxy-D-ribulos-1-ylimino)methylamino]-1-(5-phospho-beta-D-ribosyl)imidazole-4-carboxamide [RHEA:15469]
  Location: Cytoplasm
  Evidence for the pathway: by sequence model
Step 5 of 9: Imidazole glycerol phosphate synthase subunit HisF, gene hisF (Ccel_0388), UniProt B8I5V6, EC 4.3.2.10
  5-[(5-phospho-1-deoxy-D-ribulos-1-ylimino)methylamino]-1-(5-phospho-beta-D-ribosyl)imidazole-4-carboxamide + L-glutamine = D-erythro-1-(imidazol-4-yl)glycerol 3-phosphate + 5-amino-1-(5-phospho-beta-D-ribosyl)imidazole-4-carboxamide + L-glutamate + H(+) [RHEA:24793]
  Location: Cytoplasm
  Function: IGPS catalyzes the conversion of PRFAR and glutamine to IGP, AICAR and glutamate. The HisF subunit catalyzes the cyclization activity that produces IGP and AICAR from PRFAR using the ammonia provided by the HisH subunit.
  Evidence for the pathway: by sequence model
Step 6 of 9: Imidazoleglycerol-phosphate dehydratase, gene hisB (Ccel_0384), UniProt B8I5V2, EC 4.2.1.19
  D-erythro-1-(imidazol-4-yl)glycerol 3-phosphate = 3-(imidazol-4-yl)-2-oxopropyl phosphate + H2O [RHEA:11040]
  Location: Cytoplasm
  Evidence for the pathway: by sequence model
Step 7 of 9: Histidinol-phosphate aminotransferase, gene hisC (Ccel_0383), UniProt B8I5V1, EC 2.6.1.9
  L-histidinol phosphate + 2-oxoglutarate = 3-(imidazol-4-yl)-2-oxopropyl phosphate + L-glutamate [RHEA:23744]
  Cofactors: pyridoxal 5'-phosphate
  Evidence for the pathway: by sequence model

Pathway: L-histidine biosynthesis (amino-acid biosynthesis) in Ruminiclostridium cellulolyticum (strain ATCC 35319 / DSM 5812 / JCM 6584 / H10) (Clostridium cellulolyticum).
